Automatic matches of the figure's words to Homo sapiens gene names (unchecked): CCR5, CD4, CXCR5, DDX6

Caption: HIV-1 life cycle, assembly pathway, and assembly plate screen. (A) Schematic showing each step of the HIV-1 life cycle, beginning with expression of the integrated provirus, followed by the late and early stages of the life cycle, ending with integration in a newly infected cell. The different stages of the virus life cycle are indicated in blue text. Examples of ARV drugs currently in use are in red text, with black labels under blockade arrows indicating the targets of these drugs. The pink line indicates late events in the viral life cycle that are not targeted by currently approved ARV drugs. (B) Schematic showing the host-catalyzed HIV-1 assembly pathway, starting with Gag synthesis and formation of the early ∼10S assembly intermediate. Next, the cytosolic ∼80S intermediate forms when ∼10S Gag coopts a host RNP complex that contains ABCE1 and the RNA granule protein DDX6, two host enzymes that have been shown to facilitate assembly. The ∼80S assembly intermediate appears to target to the plasma membrane where Gag multimerization continues resulting in formation of the ∼150S and subsequently the ∼500S late assembly intermediate. When assembly of ∼750S immature capsid is completed, the host RNP complex is released. Relevant references are in the text. (C) Schematic showing the cell-free protein synthesis and assembly plate screen that was utilized to identify small molecule inhibitors of the host-catalyzed pathway of HIV-1 assembly. Briefly, anti-Gag antibody (capture antibody) binds Gag monomers, oligomers, and multimers generated in a cell-free assembly reaction. The same Gag antibody is used as a detection antibody that binds to captured oligomers and multimers, but not monomers, in proportion to the amount of multimerization, thereby generating a larger fluorescent signal when multimerization occurs. The upper diagram shows anti-Gag antibodies capturing and detecting Gag oligomers and multimers in assembly intermediates formed during an HIV-1 cell-free assembly reaction carried out in the presence of DMSO, which does not inhibit assembly. The lower diagram shows that adding an assembly inhibitor at the start of the cell-free reaction causes fewer Gag oligomers and multimers to be produced, thereby reducing the detection antibody signal relative to signal in the DMSO control.
Paper: Identification of an Antiretroviral Small Molecule That Appears To Be a Host-Targeting Inhibitor of HIV-1 Assembly. Jonathan C. Reed, et al. J Virol. 2021 Feb;95(3):e00883-20. PMC7925099, F1
Pathway figure: HIV-1 life cycle, assembly pathway, and assembly plate screen
